MNXR164548: reaction in the MetaNetX namespace

Reaction: a [reduced DsbC protein] + a protein with incorrect disulfide bonds = an [oxidized DsbC protein] + a protein with reduced L-cysteine residues
Not balanced or not checked.
Compounds:
- a [reduced DsbC protein] (MNXM1134911; metacycM:a-reduced-DsbC-protein), C10H14N4O4S2*4, charge 0, SMILES [*]N[C@@H](CS)C(=O)N[C@@H]([*])C(=O)N[C@@H]([*])C(=O)N[C@@H](CS)C([*])=O
- a protein with incorrect disulfide bonds (MNXM21365; metacycM:Proteins-with-incorrect-disulfides)
- an [oxidized DsbC protein] (MNXM1134921; metacycM:an-oxidized-DsbC-protein), C10H12N4O4S2*4, charge 0, SMILES [*]N[C@H]1CSSC[C@@H](C([*])=O)NC(=O)[C@H]([*])NC(=O)[C@H]([*])NC1=O
- a protein with reduced L-cysteine residues (MNXM727801; metacycM:Protein-Red-Disulfides), C6H11N3O2S2*3, charge 0, SMILES [*]N[C@@H](CS)C(=O)N[*]N[C@@H](CS)C([*])=O

The same reaction in each source database:
- MetaCyc RXN-20016: a [reduced DsbC protein] + a protein with incorrect disulfide bonds => an [oxidized DsbC protein] + a protein with reduced L-cysteine residues
